Thiamine Diphosphate Biosynthesis

ModelSEED biochemistry holds 6 reactions in this class.

Broader classes: Thiamine Biosynthesis; Vitamin Biosynthesis; Cofactor, Prosthetic Group, Electron Carrier, and Vitamin Biosynthesis

Pathways whose reactions all fall in this class (5):
- thiamine diphosphate biosynthesis I (E. coli) (2 reactions)
- thiamine diphosphate biosynthesis II (Bacillus) (2 reactions)
- thiamine diphosphate biosynthesis III (Staphylococcus) (3 reactions)
- thiamine diphosphate biosynthesis IV (eukaryotes) (3 reactions)
- thiamine salvage III (1 reactions)